Data on one enzyme class from the literature (BRENDA) (part 9 of 11)
Reaction: protein L-arginine + H2O = protein L-citrulline + NH3

Source tissue (continued):
- skeletal muscle; Oryctolagus cuniculus [Zendman 2007, Mortier 2010]
- skin; Rattus norvegicus, Homo sapiens [Keilhoff 2007, Abdeen 2010]
- SKOV-3 cell; Homo sapiens [Jones 2009]
- spermatozoon (PPAD6); Mus musculus [Esposito 2007]
- spinal cord; Mus musculus, Gallus gallus [Zendman 2007, Shimada 2010, Shimizu 2014]
- spleen; Rattus norvegicus [Nagata 1990]
- spleen (PAD2 and PAD4); Homo sapiens [Zendman 2007]
- spleen (low activity); Mus musculus [Zendman 2007]
- spleen (slight expression); Homo sapiens [Zhang 2004]
- stratum corneum (isoform PAD1); Homo sapiens [Nachat 2005a]
- stratum corneum (isoform PAD3 is expressed in granular level of stratum corneum); Homo sapiens [Nachat 2005a]
- stratum granulosum (expression of isoform PAD2); Homo sapiens [Nachat 2005a]
- sweat gland (PAD1 is present in secretory cells and myoepithelial cells); Homo sapiens [Nachat 2005b]
- sweat gland (PAD2 is present in secretory cells and myoepithelial cells); Homo sapiens [Nachat 2005b]
- synovial tissue (high abundance of PADI14 in the synovial membrane is a prominent feature of rheumatoid arthritis); Homo sapiens [Chang 2005]
- synovium (hPADI2); Homo sapiens [Nakayama-Hamada 2005]
- synovium (hPADI4); Homo sapiens [Nakayama-Hamada 2005]
- testis (slight expression); Homo sapiens [Zhang 2004]
- thalamus; Mus musculus [Shimada 2010]
- thecoma cell (moderate expression); Homo sapiens [Chang 2006]
- thymus (slight expression); Homo sapiens [Zhang 2004]
- TM-3 cell; Mus musculus [Tsuji-Hosokawa 2018]
- trophozoite; Giardia intestinalis [Touz 2008]
- U-937 cell; Homo sapiens [Jones 2009]
- uterine adenocarcinoma cell; Homo sapiens [Jones 2009]
- uterus; Mus musculus [Tsuchida 1993, Ohsugi 1995]
- uterus (ovariectomized, amount of the enzyme in the uterus is considerably diminished by ovariectomy, the expression of the enzyme in luminal andd glandular epithelia is controlled by the amount of the steroid hormones estrogen and progesterone); Mus musculus [Takahara 1992]
- uterus (peptidyl arginine deiminase I); Mus musculus [Terakawa 1991]
- WEHI-3 cell; Mus musculus [Nagata 1990]
- yolk sac erythroid cell (the level of the enzyme in theses cells decreases as the cells differentiate); Mus musculus [Koike 1995]

Post-translational modification:
- no modification (the potential Asn-linked glycosylation site, Asn542-Glu543-Ser544 has no carbohydrate moiety); Mus musculus [Tsuchida 1993]
- proteolytic modification (PAD4 autodeimination does not alter the activity, substrate specificity, or calcium dependence of this isozyme. Six in vitro sites of autodeimination are identified: R123, R156, R205, R419, R484, and R639. Autodeimination of PAD4 reduces protein-protein interactions); Homo sapiens [Slack 2011]
- side-chain modification (methylation of Arg106 is a naturally occuring modification of the enzyme that affects deimination of Arg residues); Bos taurus [Pritzker 2000]
- side-chain modification (methylation of Arg107 is a naturally occuring modification of the enzyme that affects deimination of Arg residues); Homo sapiens [Pritzker 2000]
- sumoylation (ADI is also sumoylated, which may modulate its activity); Giardia intestinalis [Touz 2008]

Variants:
- generation of PAD6-deficient mice, enzyme inactivation affects female, but not male, fertility, it results in dispersal of the cytoskeletal sheets in oocytes, phenotype, overview; Mus musculus [Esposito 2007]
- inactivation of PAD2 does not affect PAD4 activity, but leads to limited deimination due to the narrower cleavage spectrum of arginyl residues in myelin basic protein for PAD4, overview; Mus musculus [Wood 2008]
- strain T2 shows three amino-acid substitutions directly preceding catalytic residue H236 (G231N/E232T/N235D) when compared with PPAD from the reference strain ATCC 33277. Mutations localize to a loop engaged in substrate/inhibitor binding. Mutation of these positions in the reference strain results in twofold higher cell-associated citrullinating activity. Similar to PPAD-T1, recombinant PPAD-T2 citrullinates arginines at the C-termini of general peptidic substrates but not within peptides; Porphyromonas gingivalis [Bereta 2019]
- the promoter activity of MFZ1- and Sp1-binding site mutants is reduced, overview; Homo sapiens [Dong 2008]
- A112G (K0.5 for Ca2+ higher than wild-type, kcat/Km ([histone H4]-L-Arg) lower than wild-type, kcat/Km (Nalpha-benzoyl L-arginine ethyl ester) lower than wild-type); Homo sapiens [Slack 2011]
- A82V (K0.5 for Ca2+ lower than wild-type, kcat/Km ([histone H4]-L-Arg) lower than wild-type, kcat/Km (Nalpha-benzoyl L-arginine ethyl ester) lower than wild-type); Homo sapiens [Slack 2011]
- A82V/A112G (naturally occuring single-nucleotide polymorphisms and site-directed mutagenesis, the SNP-PADI4 mutant haplotype shows a higher risk of rheumatoid arthritis due to correlation with the RA gene, because the mutant shows increased activity, compared to the wild-type PADI4, which promotes the autoimmune disease and apoptosis, overview); Homo sapiens [Hung 2007]
- C351A (inactive); Porphyromonas gingivalis [Montgomery 2016]
- C351S (the mutant is catalytically inactive, exhibiting less than 0.01% wild type activity); Porphyromonas gingivalis [Rodriguez 2010]
- C434A (small decrase in kcat/Km value); Homo sapiens [Lee 2017]
- C645A (inactive mutant); Homo sapiens [Arita 2006]
- C645A (site-directed mutagemesis, inactive mutant, substrate-bound structure analysis); Homo sapiens [Arita 2006]
- C645A no enzymic activity, catalytic residue; Homo sapiens [Arita 2004]
- C647A (loss of activity); Homo sapiens [Slade 2015]
- D123N (2.5fold decrease in activity); Homo sapiens [Slade 2015]
- D123N (2.5fold decrease in kcat/Km compared to wild-type value with N-alpha-benzoyl-L-arginine ethyl ester as substrate); Homo sapiens [Slade 2015]
- D125A (2.75fold decrease in activity); Homo sapiens [Slade 2015]
- D125A (2.75fold decrease in kcat/Km compared to wild-type value with N-alpha-benzoyl-L-arginine ethyl ester as substrate); Homo sapiens [Slade 2015]
- D166A (15fold decrease in activity); Homo sapiens [Slade 2015]
- D166A (85fold decrease in kcat/Km compared to wild-type value with N-alpha-benzoyl-L-arginine ethyl ester as substrate); Homo sapiens [Slade 2015]
- D169A (2fold decrease in activity); Homo sapiens [Slade 2015]
- D169A (2fold decrease in kcat/Km compared to wild-type value with N-alpha-benzoyl-L-arginine ethyl ester as substrate); Homo sapiens [Slade 2015]
- D177A (15fold decrease in activity); Homo sapiens [Slade 2015]
- D177A (15fold decrease in kcat/Km compared to wild-type value with N-alpha-benzoyl-L-arginine ethyl ester as substrate); Homo sapiens [Slade 2015]
- D273A/R544A (Km (Nalpha-benzoyl-L-arginine ethyl ester): 0.35 mM, kcat (Nalpha-benzoyl-L-arginine ethyl ester): 13.5/sec, quaternary structure: dimer, Kd: 0.68 microM); Homo sapiens [Liu 2011]
- D350A no enzymic activity, catalytic residue; Homo sapiens [Arita 2004]
- D369A no enzymic activity, ligand for Ca2 coordination; Homo sapiens [Arita 2004]
- D370A (145fold decrease in activity); Homo sapiens [Slade 2015]
- D370A (220fold decrease in kcat/Km compared to wild-type value with N-alpha-benzoyl-L-arginine ethyl ester as substrate); Homo sapiens [Slade 2015]
- D374A (145fold decrease in kcat/Km compared to wild-type value with N-alpha-benzoyl-L-arginine ethyl ester as substrate); Homo sapiens [Slade 2015]
- D374A (85fold decrease in activity); Homo sapiens [Slade 2015]
- D388A 81% of wild type activity, ligand for Ca4 coordination; Homo sapiens [Arita 2004]
- D389A (20fold decrease in activity); Homo sapiens [Slade 2015]
- D389A (20fold decrease in kcat/Km compared to wild-type value with N-alpha-benzoyl-L-arginine ethyl ester as substrate); Homo sapiens [Slade 2015]
- D465A (residue involved in dimerization, about 30% of wild-type catalytic effciency); Homo sapiens [Lee 2017]
- D473A no enzymic activity, catalytic residue; Homo sapiens [Arita 2004]
- D547A (Km (Nalpha-benzoyl-L-arginine ethyl ester): 0.36 mM, kcat (Nalpha-benzoyl-L-arginine ethyl ester): 11.6/sec, quaternary structure: monomer/dimer, Kd: 6.4 microM); Homo sapiens [Liu 2011]
- D547E (Km (Nalpha-benzoyl-L-arginine ethyl ester): 0.72 mM, kcat (Nalpha-benzoyl-L-arginine ethyl ester): 8.9/sec, quaternary structure: monomer/dimer, Kd: 11.2 microM); Homo sapiens [Liu 2011]
- D547N (Km (Nalpha-benzoyl-L-arginine ethyl ester): 0.86 mM, kcat (Nalpha-benzoyl-L-arginine ethyl ester): 12.2/sec, quaternary structure: monomer/dimer, Kd: 4.9 microM); Homo sapiens [Liu 2011]
- DELTA1-385 (IKKgamma co-immunoprecipitates truncation mutants, PAD2(1-385) and PAD2(355-672)); Mus musculus [Lee 2010]
- DELTA355-672 (IKKgamma co-immunoprecipitates truncation mutants, PAD2(1-385) and PAD2(355-672)); Mus musculus [Lee 2010]
- E281A (Km (Nalpha-benzoyl-L-arginine ethyl ester): 0.45 mM, kcat (Nalpha-benzoyl-L-arginine ethyl ester): 12.1/sec, quaternary structure: dimer, Kd: 0.1 microM); Homo sapiens [Liu 2011]
- E351A 33% of wild type activity, ligand for Ca2 coordination; Homo sapiens [Arita 2004]
- E352A (1250fold decrease in kcat/Km compared to wild-type value with N-alpha-benzoyl-L-arginine ethyl ester as substrate); Homo sapiens [Slade 2015]
- E352A (220fold decrease in activity); Homo sapiens [Slade 2015]
- E353A no enzymic activity, ligand for Ca1 coordination; Homo sapiens [Arita 2004]
- E354A (2000fold decrease in activity); Homo sapiens [Slade 2015]
- E411A no enzymic activity, ligand for Ca1 coordination; Homo sapiens [Arita 2004]
- E412A (200fold decrease in activity); Homo sapiens [Slade 2015]
- E412A (3300fold decrease in kcat/Km compared to wild-type value with N-alpha-benzoyl-L-arginine ethyl ester as substrate); Homo sapiens [Slade 2015]
- F221A/F222A (1.1fold increase in kcat/Km compared to wild-type value with N-alpha-benzoyl-L-arginine ethyl ester as substrate); Homo sapiens [Slade 2015]
- F221A/F222A (slight increase in activity, mutations do not significantly alter the calcium dependence of the enzyme); Homo sapiens [Slade 2015]
- F285AV284A (residue at dimer interface. Mutation decreases dimer formation and, consequently, enzyme activity); Homo sapiens [Lee 2017]
- F541A (residue at dimer interface, about 50% decrease in kcat/Km value); Homo sapiens [Lee 2017]
- F576A (residue at dimer interface, about 50% decrease in kcat/Km value); Homo sapiens [Lee 2017]
- G374R (the PAD3 mutant does not display PAD4-like kinetics with benzoylated arginine derivatives); Homo sapiens [Knuckley 2010a]
- H471A no enzymic activity, catalytic residue; Homo sapiens [Arita 2004]
- L279A (residue at dimer interface. Mutation decreases dimer formation and, consequently, enzyme activity); Homo sapiens [Lee 2017]
- L279D (residue at dimer interface. Mutation decreases dimer formation and, consequently, enzyme activity); Homo sapiens [Lee 2017]
- L279I (residue at dimer interface. Mutation decreases dimer formation and, consequently, enzyme activity); Homo sapiens [Lee 2017]
- L6A (residue at dimer interface. Mutation decreases dimer formation and, consequently, enzyme activity); Homo sapiens [Lee 2017]
- L6D (residue at dimer interface. Mutation decreases dimer formation and, consequently, enzyme activity); Homo sapiens [Lee 2017]
- L6I (residue at dimer interface. Mutation decreases dimer formation and, consequently, enzyme activity); Homo sapiens [Lee 2017]
- N373A no enzymic activity, ligand for Ca2 coordination; Homo sapiens [Arita 2004]
- N648A 37% of wild type activity, ligand for water-mediated Ca1 coordination; Homo sapiens [Arita 2004]
- Q349A no enzymic activity, ligand for Ca1 coordination; Homo sapiens [Arita 2004]
- Q350A (2350fold decrease in kcat/Km compared to wild-type value with N-alpha-benzoyl-L-arginine ethyl ester as substrate); Homo sapiens [Slade 2015]
- Q350A (3000fold decrease in activity); Homo sapiens [Slade 2015]
- Q358A (substitution of Gln-358 (a putative ligand for Ca2+ binding) with an Ala abolishes co-immunoprecipitation with IKKgamma); Mus musculus [Lee 2010]
- R123K (K0.5 for Ca2+ lower than wild-type, kcat/Km ([histone H4]-L-Arg) lower than wild-type, kcat/Km (Nalpha-benzoyl L-arginine ethyl ester) comparable to wild-type); Homo sapiens [Slack 2011]
- R123Q (K0.5 for Ca2+ higher than that obtained with the R123K mutant, but lower than wild-type, kcat/Km ([histone H4]-L-Arg) comparable to wild-type, kcat/Km (Nalpha-benzoyl L-arginine ethyl ester) comparable to wild-type); Homo sapiens [Slack 2011]
- R152A (significant reduction in activity); Porphyromonas gingivalis [Montgomery 2016]
- R154A (activity is similar to wild-type); Porphyromonas gingivalis [Montgomery 2016]
- R156K (K0.5 for Ca2+ lower than wild-type, kcat/Km ([histone H4]-L-Arg) lower than wild-type, kcat/Km (Nalpha-benzoyl L-arginine ethyl ester) lower than wild-type); Homo sapiens [Slack 2011]
- R156Q (K0.5 for Ca2+ comparable to wild-type, kcat/Km ([histone H4]-L-Arg) lower than wild-type, kcat/Km (Nalpha-benzoyl L-arginine ethyl ester) lower than wild-type); Homo sapiens [Slack 2011]
- R205K (K0.5 for Ca2+ lower than wild-type, kcat/Km ([histone H4]-L-Arg) lower than wild-type, kcat/Km (Nalpha-benzoyl L-arginine ethyl ester) lower than wild-type); Homo sapiens [Slack 2011]
- R205Q (K0.5 for Ca2+ lower than wild-type, kcat/Km ([histone H4]-L-Arg) lower than wild-type, kcat/Km (Nalpha-benzoyl L-arginine ethyl ester) lower than wild-type); Homo sapiens [Slack 2011]
- R347A (50fold decrease in activity); Homo sapiens [Slade 2015]
- R347A (fold decrease in kcat/Km compared to wild-type value with N-alpha-benzoyl-L-arginine ethyl ester as substrate); Homo sapiens [Slade 2015]
- R372A (almost complete loss of activity); Homo sapiens [Lee 2017]
- R372K (830fold decreased in kcat/M with either substrate [histone H4]-L-Arg or Nalpha-benzoyl L-arginine ethyl ester); Homo sapiens [Slack 2011]
- R372K (complete loss of activity); Homo sapiens [Lee 2017]
- R372Q (830fold decreased in kcat/M with either substrate [histone H4]-L-Arg or Nalpha-benzoyl L-arginine ethyl ester); Homo sapiens [Slack 2011]
- R372Q (almost complete loss of activity); Homo sapiens [Lee 2017]
- R373A (2000fold decrease in activity); Homo sapiens [Slade 2015]
- R374K (K0.5 for Ca2+ lower than wild-type, kcat/Km ([histone H4]-L-Arg) lower than wild-type, kcat/Km (Nalpha-benzoyl L-arginine ethyl ester) lower than wild-type); Homo sapiens [Slack 2011]
- R374Q (K0.5 for Ca2+ comparable to wild-type, kcat/Km ([histone H4]-L-Arg) lower than wild-type, kcat/Km (Nalpha-benzoyl L-arginine ethyl ester) lower than wild-type); Homo sapiens [Slack 2011]
- R419K (K0.5 for Ca2+ lower than wild-type, kcat/Km ([histone H4]-L-Arg) comparable to wild-type, kcat/Km (Nalpha-benzoyl L-arginine ethyl ester) comparable to wild-type); Homo sapiens [Slack 2011]
- R419Q (K0.5 for Ca2+ lower than wild-type, kcat/Km ([histone H4]-L-Arg) lower than wild-type, kcat/Km (Nalpha-benzoyl L-arginine ethyl ester) lower than wild-type); Homo sapiens [Slack 2011]
- R441A (residue involved in dimerization, about 6% of wild-type catalytic effciency); Homo sapiens [Lee 2017]
- R484K (K0.5 for Ca2+ lower than wild-type, kcat/Km ([histone H4]-L-Arg) lower than wild-type, kcat/Km (Nalpha-benzoyl L-arginine ethyl ester) lower than wild-type); Homo sapiens [Slack 2011]
- R484Q (K0.5 for Ca2+ lower than wild-type, kcat/Km ([histone H4]-L-Arg) lower than wild-type, kcat/Km (Nalpha-benzoyl L-arginine ethyl ester) lower than wild-type); Homo sapiens [Slack 2011]
- R609K (K0.5 for Ca2+ comparable to wild-type, kcat/Km ([histone H4]-L-Arg) lower than wild-type, kcat/Km (Nalpha-benzoyl L-arginine ethyl ester) lower than wild-type); Homo sapiens [Slack 2011]
- R609Q (K0.5 for Ca2+ comparable to wild-type, kcat/Km ([histone H4]-L-Arg) lcomparable to wild-type, kcat/Km (Nalpha-benzoyl L-arginine ethyl ester) lower than wild-type); Homo sapiens [Slack 2011]
- R639A (about 30% decrease in kcat/Km value); Homo sapiens [Lee 2017]
- R639K (K0.5 for Ca2+ lower than wild-type, kcat/Km ([histone H4]-L-Arg) comparable to wild-type, kcat/Km (Nalpha-benzoyl L-arginine ethyl ester) lower than wild-type); Homo sapiens [Slack 2011]
- R639Q (K0.5 for Ca2+ lower than wild-type, kcat/Km ([histone H4]-L-Arg) comparable to wild-type, kcat/Km (Nalpha-benzoyl L-arginine ethyl ester) lower than wild-type); Homo sapiens [Slack 2011]
- R8A (Km (Nalpha-benzoyl-L-arginine ethyl ester): 0.47 mM, kcat (Nalpha-benzoyl-L-arginine ethyl ester): 12.2/sec, quaternary structure: monomer/dimer, Kd: 9.3 microM); Homo sapiens [Liu 2011]
- R8A/D547A (Km (Nalpha-benzoyl-L-arginine ethyl ester): 0.4 mM, kcat (Nalpha-benzoyl-L-arginine ethyl ester): 10.7/sec, quaternary structure: monomer/dimer, Kd: 3.9 microM); Homo sapiens [Liu 2011]
- R8E (Km (Nalpha-benzoyl-L-arginine ethyl ester): 1.06 mM, kcat (Nalpha-benzoyl-L-arginine ethyl ester): 7.3/sec, quaternary structure: monomer, Kd: 45.6 microM); Homo sapiens [Liu 2011]
- R8E/D547E (Km (Nalpha-benzoyl-L-arginine ethyl ester): 2.77 mM, kcat (Nalpha-benzoyl-L-arginine ethyl ester): 3.3/sec, quaternary structure: monomer, Kd: 24 microM); Homo sapiens [Liu 2011]
- R8H (Km (Nalpha-benzoyl-L-arginine ethyl ester): 0.47 mM, kcat (Nalpha-benzoyl-L-arginine ethyl ester): 13.3/sec, quaternary structure: dimer, Kd: 0.47 microM); Homo sapiens [Liu 2011]
- R8K (Km (Nalpha-benzoyl-L-arginine ethyl ester): 0.5 mM, kcat (Nalpha-benzoyl-L-arginine ethyl ester): 10.8/sec, quaternary structure: monomer/dimer, Kd: 10.2 microM); Homo sapiens [Liu 2011]
- R8L (Km (Nalpha-benzoyl-L-arginine ethyl ester): 1.36 mM, kcat (Nalpha-benzoyl-L-arginine ethyl ester): 5.3/sec, quaternary structure: monomer, Kd: 16.8 microM); Homo sapiens [Liu 2011]
- R8Q (Km (Nalpha-benzoyl-L-arginine ethyl ester): 0.6 mM, kcat (Nalpha-benzoyl-L-arginine ethyl ester): 12.2/sec, quaternary structure: monomer/dimer, Kd: 15.7 microM); Homo sapiens [Liu 2011]
- S55G (K0.5 for Ca2+ lower than wild-type, kcat/Km ([histone H4]-L-Arg) lower than wild-type, kcat/Km (Nalpha-benzoyl L-arginine ethyl ester) higher than wild-type); Homo sapiens [Slack 2011]
- S55G/A112G (naturally occuring single-nucleotide polymorphisms and site-directed mutagenesis, the SNP-PADI4 mutant haplotype shows a higher risk of rheumatoid arthritis due to correlation with the RA gene, because the mutant shows increased activity, compared to the wild-type PADI4, which promotes the autoimmune disease and apoptosis, overview); Homo sapiens [Hung 2007]
- S55G/A82V (naturally occuring single-nucleotide polymorphisms and site-directed mutagenesis, the SNP-PADI4 mutant haplotype shows reduced activity compared to the wild-type PADI4); Homo sapiens [Hung 2007]
- S55G/A82V/A112G (naturally occuring single-nucleotide polymorphisms and site-directed mutagenesis, the SNP-PADI4 mutant haplotype shows a higher risk of rheumatoid arthritis due to correlation with the RA gene, because the mutant shows increased activity, compared to the wild-type PADI4, which promotes the autoimmune disease and apoptosis, overview); Homo sapiens [Hung 2007]
- V283A (residue at dimer interface. Mutation decreases dimer formation and, consequently, enzyme activity); Homo sapiens [Lee 2017]
- V283D (residue at dimer interface. Mutation decreases dimer formation and, consequently, enzyme activity); Homo sapiens [Lee 2017]
- V283I (residue at dimer interface. Mutation decreases dimer formation and, consequently, enzyme activity); Homo sapiens [Lee 2017]
- V283T (residue at dimer interface. Mutation decreases dimer formation and, consequently, enzyme activity); Homo sapiens [Lee 2017]
- V284A (residue at dimer interface. Mutation decreases dimer formation and, consequently, enzyme activity); Homo sapiens [Lee 2017]
- V284D (residue at dimer interface. Mutation decreases dimer formation and, consequently, enzyme activity); Homo sapiens [Lee 2017]
- V284I (residue at dimer interface. Mutation decreases dimer formation and, consequently, enzyme activity); Homo sapiens [Lee 2017]
- V469A (residue is critical for substrate binding at the active site. Mutation leads to a severe reduction in the catalytic activity); Homo sapiens [Lee 2017]
- V469L (residue is critical for substrate binding at the active site. Mutation leads to a severe reduction in the catalytic activity); Homo sapiens [Lee 2017]
- V469T (residue is critical for substrate binding at the active site. Mutation leads to a severe reduction in the catalytic activity); Homo sapiens [Lee 2017]
- W347A (residue is critical for substrate binding at the active site. Mutation leads to a severe reduction in the catalytic activity); Homo sapiens [Lee 2017]
- W347F (residue is critical for substrate binding at the active site. Mutation leads to a severe reduction in the catalytic activity); Homo sapiens [Lee 2017]
- W348A (loss of activity); Homo sapiens [Slade 2015]
- W373A (50fold decrease in kcat/Km compared to wild-type value with N-alpha-benzoyl-L-arginine ethyl ester as substrate); Homo sapiens [Slade 2015]
- W548A (residue at dimer interface, complete loss of activity); Homo sapiens [Lee 2017]
- W548F (residue at dimer interface, about 50% decrease in kcat/Km value); Homo sapiens [Lee 2017]
- W548K (residue at dimer interface, about 50% decrease in kcat/Km value); Homo sapiens [Lee 2017]
- Y237A (Km (Nalpha-benzoyl-L-arginine ethyl ester): 0.36 mM, kcat (Nalpha-benzoyl-L-arginine ethyl ester): 13.9/sec, quaternary structure: dimer, Kd: 0.29 microM); Homo sapiens [Liu 2011]
- Y237A/E281A (Km (Nalpha-benzoyl-L-arginine ethyl ester): 0.38 mM, kcat (Nalpha-benzoyl-L-arginine ethyl ester): 13.2/sec, quaternary structure: dimer, Kd: 0.1 microM); Homo sapiens [Liu 2011]
- Y435A (Km (Nalpha-benzoyl-L-arginine ethyl ester): 2.33 mM, kcat (Nalpha-benzoyl-L-arginine ethyl ester): 5.9/sec, quaternary structure: monomer, Kd: 30.3 microM); Homo sapiens [Liu 2011]
- Y435A (residue involved in dimerization, about 4% of wild-type catalytic effciency); Homo sapiens [Lee 2017]
- Y435N (Km (Nalpha-benzoyl-L-arginine ethyl ester): 2.73 mM, kcat (Nalpha-benzoyl-L-arginine ethyl ester): 4/sec, quaternary structure: monomer, Kd: 33.8 microM); Homo sapiens [Liu 2011]

Subunits:
- the dimer interface and the substrate-binding site of PAD4, which consist of the I-loop and the S-loop, respectively, are responsible for substrate binding and dimer stabilization; Homo sapiens [Lee 2017]
- x * 41000, SDS-PAGE; Aspergillus nidulans, Aspergillus nidulans var. dentatus [El-Sayed 2019]
- x * 73700, isoform PAD1, SDS-PAGE; Gallus gallus [Shimizu 2014]
- x * 74200, isoform PAD2, SDS-PAGE; Gallus gallus [Shimizu 2014]
- x * 74500, isoform PAD3, SDS-PAGE; Gallus gallus [Shimizu 2014]
- x * 75000, SDS-PAGE; Mus musculus [Shimada 2010]
- x * 75036, calculation from nucleotide sequence; Rattus norvegicus [Nishijo 1997]
- x * 76000, His-tagged enzyme, SDS-PAGE; Homo sapiens [Unno 2013]
- x * 76000, peptidyl arginine deiminase III, SDS-PAGE; Mus musculus, Rattus norvegicus [Terakawa 1991, Nishijo 1997]
- x * 76260, calculation from nucleotide sequence; Mus musculus [Tsuchida 1993]
- x * 81000, peptidyl arginine deiminase II, SDS-PAGE; Mus musculus [Terakawa 1991]
- x * 83000, SDS-PAGE; Ovis aries [Rogers 1997]
- x * 85000, SDS-PAGE; Bos taurus [Kubilus 1983]
- dimer (dimerization of PAD4 is essential for full enzyme activity and calcium-binding cooperativity); Homo sapiens [Liu 2011]
- monomer (1 * 46600, SDS-PAGE); Porphyromonas gingivalis [McGraw 1999]
- monomer (monomeric PAD4 maintains 25-50% enzyme activity compared to the dimeric enzyme); Homo sapiens [Liu 2011]
- monomer crystallization data; Homo sapiens [Arita 2003]

Enzyme: EC 3.5.3.15: protein-arginine deiminase.

References:
[Kubilus 1983] Kubilus, J.; Baden, H.P. Purification and properties of a brain enzyme which deiminates proteins (1983), Biochim. Biophys. Acta, 745, 285-291.
[Takahara 1992] Takahara, H.; Kusubata, M.; Tsuchida, M.; Kohsaka, T.; Tagami, S.; Sugawara, K. Expression of peptidylarginine deiminase in the uterine epithelial cells of mouse is dependent on estrogen (1992), J. Biol. Chem., 267, 520-525.
[Pritzker 2000] Pritzker, L.B.; Joshi, S.; Harauz, G.; Moscarello, M.A. Deimination of myelin basic protein 3.5.3.15. Effect of methylation of MBP on its deimination by peptidylarginine deiminase (2000), Biochemistry, 39, 5382-5388.
[Tsuchida 1993] Tsuchida, M.; Takahara, H.; Ninami, N.; Arai, T.; Kobayashi, Y.; Tsujimoto, H.; Fukazawa, C.; Sugawara, K. cDNA nucleotide sequence and primary structure of mouse uterine peptidylarginine deiminase. Detection of a 3'-untranslated nucleotide sequence common to the mRNA of transiently expressed genes and rapid turnover of this enzymeæs mRNA in the estrous cycle (1993), Eur. J. Biochem., 215, 677-685.
[Rogers 1997] Rogers, G.; Winter, B.; McLaughlan, C.; Powell, B.; Nesci, T. Peptidylarginine deiminase of the hair follicle: characterization, localization, and function in keratinizing tissues (1997), J. Invest. Dermatol., 108, 700-707.
[Ohsugi 1995] Ohsugi, I.; Takahara, H.; Shiraiwa, M.; Sugawara, K. Expression of mouse uterine peptidylarginine deiminase in Escherichia coli: construction of expression plasmid and properties of the recombinant enzyme (1995), Arch. Biochem. Biophys., 317, 62-68.
[Terakawa 1991] Terakawa, H.; Takahara, H.; Sugawara, K. Three types of mouse peptidylarginine deiminase: characterization and tissue distribution (1991), J. Biochem., 110, 661-666.
[Nishijo 1997] Nishijo, T.; Kawada, A.; Kanno, T.; Shiraiwa, M.; Takahara, H. Isolation and molecular cloning of epidermal- and hair follicle-specific peptidylarginine deiminase (type III) from rat (1997), J. Biochem., 121, 868-875.
[McGraw 1999] McGraw, W.T.; Potempa, J.; Farley, D.; Travis, J. Purification, characterization, and sequence analysis of a potential virulence factor from Porphyromonas gingivalis. Peptidylarginine deiminase (1999), Infect. Immun., 67, 3248-3256.
[Nagata 1990] Nagata, S.; Senshu, T. Peptidylarginine deiminase in rat and mouse hemopoietic cells (1990), Experientia, 46, 72-74.
[Koike 1995] Koike, H.; Shiraiwa, M.; Sugawara, K.; Kohsaka, T.; Takahara, H. Existence and differential changes of peptidylarginine deiminase type II in mouse yolk-sac erythroid cells (1995), Biosci. Biotechnol. Biochem., 59, 552-554.
[Arita 2003] Arita, K.; Hashimoto, H.; Shimizu, T.; Yamada, M.; Sato, M. Crystallization and preliminary X-ray crystallographic analysis of human peptidylarginine deiminase V (2003), Acta Crystallogr. Sect. D, 59, 2332-2333.
[Arita 2004] Arita, K.; Hashimoto, H.; Shimizu, T.; Nakashima, K.; Yamada, M.; Sato, M. Structural basis for Ca2+-induced activation of human PAD4 (2004), Nat. Struct. Mol. Biol., 11, 777-783.
[Zhang 2004] Zhang, J.; Dai, J.; Zhao, E.; Lin, Y.; Zeng, L.; Chen, J.; Zheng, H.; Wang, Y.; Li, X.; Ying, K.; Xie, Y.; Mao, Y. cDNA cloning, gene organization and expression analysis of human peptidylarginine deiminase type VI (2004), Acta Biochim. Pol., 51, 1051-1058.
[Nakayama-Hamada 2005] Nakayama-Hamada, M.; Suzuki, A.; Kubota, K.; Takazawa, T.; Ohsaka, M.; Kawaida, R.; Ono, M.; Kasuya, A.; Furukawa, H.; Yamada, R.; Yamamoto, K. Comparison of enzymatic properties between hPADI2 and hPADI4 (2005), Biochem. Biophys. Res. Commun., 327, 192-200.
[Nachat 2005a] Nachat, R.; Mechin, M.C.; Takahara, H.; Chavanas, S.; Charveron, M.; Serre, G.; Simon, M. Peptidylarginine deiminase isoforms 1-3 are expressed in the epidermis and involved in the deimination of K1 and filaggrin (2005), J. Invest. Dermatol., 124, 384-393.
[Nachat 2005b] Nachat, R.; Mechin, M.C.; Charveron, M.; Serre, G.; Constans, J.; Simon, M. Peptidylarginine deiminase isoforms are differentially expressed in the anagen hair follicles and other human skin appendages (2005), J. Invest. Dermatol., 125, 34-41.
[Chang 2006] Chang, X.; Han, J. Expression of peptidylarginine deiminase type 4 (PAD4) in various tumors (2006), Mol. Carcinog., 45, 183-196.
[Arita 2006] Arita, K.; Shimizu, T.; Hashimoto, H.; Hidaka, Y.; Yamada, M.; Sato, M. Structural basis for histone N-terminal recognition by human peptidylarginine deiminase 4 (2006), Proc. Natl. Acad. Sci. USA, 103, 5291-5296.
[Chang 2005] Chang, X.; Yamada, R.; Suzuki, A.; Sawada, T.; Yoshino, S.; Tokuhiro, S.; Yamamoto, K. Localization of peptidylarginine deiminase 4 (PADI4) and citrullinated protein in synovial tissue of rheumatoid arthritis (2005), Rheumatology, 44, 40-50.
[Zendman 2007] Zendman, A.J.; Raijmakers, R.; Nijenhuis, S.; Vossenaar, E.R.; Tillaart, M.; Chirivi, R.G.; Raats, J.M.; van Venrooij, W.J.; Drijfhout, J.W.; Pruijn, G.J. ABAP: antibody-based assay for peptidylarginine deiminase activity (2007), Anal. Biochem., 369, 232-240.
[Hung 2007] Hung, H.C.; Lin, C.Y.; Liao, Y.F.; Hsu, P.C.; Tsay, G.J.; Liu, G.Y. The functional haplotype of peptidylarginine deiminase IV (S55G, A82V and A112G) associated with susceptibility to rheumatoid arthritis dominates apoptosis of acute T leukemia Jurkat cells (2007), Apoptosis, 12, 475-487.
[Keilhoff 2007] Keilhoff, G.; Prell, T.; Langnaese, K.; Mawrin, C.; Simon, M.; Fansa, H.; Nicholas, A.P. Expression pattern of peptidylarginine deiminase in rat and human Schwann cells (2007), Dev. Neurobiol., 68, 101-114.
[Dong 2008] Dong, S.; Ying, S.; Kojima, T.; Shiraiwa, M.; Kawada, A.; Mechin, M.C.; Adoue, V.; Chavanas, S.; Serre, G.; Simon, M.; Takahara, H. Crucial roles of MZF1 and Sp1 in the transcriptional regulation of the peptidylarginine deiminase type I gene (PADI1) in human keratinocytes (2008), J. Invest. Dermatol., 128, 549-557.
[Wood 2008] Wood, D.D.; Ackerley, C.A.; Brand, B.; Zhang, L.; Raijmakers, R.; Mastronardi, F.G.; Moscarello, M.A. Myelin localization of peptidylarginine deiminases 2 and 4: comparison of PAD2 and PAD4 activities (2008), Lab. Invest., 88, 354-364.
[Esposito 2007] Esposito, G.; Vitale, A.M.; Leijten, F.P.; Strik, A.M.; Koonen-Reemst, A.M.; Yurttas, P.; Robben, T.J.; Coonrod, S.; Gossen, J.A. Peptidylarginine deiminase (PAD) 6 is essential for oocyte cytoskeletal sheet formation and female fertility (2007), Mol. Cell. Endocrinol., 273, 25-31.
[Touz 2008] Touz, M.C.; Ropolo, A.S.; Rivero, M.R.; Vranych, C.V.; Conrad, J.T.; Svard, S.G.; Nash, T.E. Arginine deiminase has multiple regulatory roles in the biology of Giardia lamblia (2008), J. Cell Sci., 121, 2930-2938.
[Abdeen 2010] Abdeen, S.M.; Olusi, S.O. Peptidyl arginine deiminase: A novel immunohistochemical marker for liver fibrosis in patients with chronic hepatitis (2010), Acta Histochem., 112, 592-603.
[Rodriguez 2010] Rodriguez, S.B.; Stitt, B.L.; Ash, D.E. Cysteine 351 is an essential nucleophile in catalysis by Porphyromonas gingivalis peptidylarginine deiminase (2010), Arch. Biochem. Biophys., 504, 190-196.
[Knuckley 2010a] Knuckley, B.; Causey, C.P.; Jones, J.E.; Bhatia, M.; Dreyton, C.J.; Osborne, T.C.; Takahara, H.; Thompson, P.R. Substrate specificity and kinetic studies of PADs 1, 3, and 4 identify potent and selective inhibitors of protein arginine deiminase 3 (2010), Biochemistry, 49, 4852-4863.
[Jones 2009] Jones, J.E.; Causey, C.P.; Knuckley, B.; Slack-Noyes, J.L.; Thompson, P.R. Protein arginine deiminase 4 (PAD4): Current understanding and future therapeutic potential (2009), Curr. Opin. Drug Discov. Devel., 12, 616-627.
[Mortier 2010] Mortier, A.; Loos, T.; Gouwy, M.; Ronsse, I.; Van Damme, J.; Proost, P. Posttranslational modification of the NH2-terminal region of CXCL5 by proteases or peptidylarginine deiminases (PAD) differently affects its biological activity (2010), J. Biol. Chem., 285, 29750-29759.
[Shimada 2010] Shimada, N.; Handa, S.; Uchida, Y.; Fukuda, M.; Maruyama, N.; Asaga, H.; Choi, E.K.; Lee, J.; Ishigami, A. Developmental and age-related changes of peptidylarginine deiminase 2 in the mouse brain (2010), J. Neurosci. Res., 88, 798-806.
[Slack 2011] Slack, J.L.; Jones, L.E.; Bhatia, M.M.; Thompson, P.R. Autodeimination of protein arginine deiminase 4 alters protein-protein interactions but not activity (2011), Biochemistry, 50, 3997-4010.
[Lee 2010] Lee, H.J.; Joo, M.; Abdolrasulnia, R.; Young, D.G.; Choi, I.; Ware, L.B.; Blackwell, T.S.; Christman, B.W. Peptidylarginine deiminase 2 suppresses inhibitory {kappa}B kinase activity in lipopolysaccharide-stimulated RAW 264.7 macrophages (2010), J. Biol. Chem., 285, 39655-39662.
[Liu 2011] Liu, Y.L.; Chiang, Y.H.; Liu, G.Y.; Hung, H.C. Functional role of dimerization of human peptidylarginine deiminase 4 (PAD4) (2011), PLoS ONE, 6, e21314.
[Unno 2013] Unno, M.; Kinjo, S.; Kizawa, K.; Takahara, H. Crystallization and preliminary X-ray crystallographic analysis of human peptidylarginine deiminase type I (2013), Acta Crystallogr. Sect. F, 69, 1357-1359.
[Shimizu 2014] Shimizu, A.; Handa, K.; Honda, T.; Abe, N.; Kojima, T.; Takahara, H. Three isozymes of peptidylarginine deiminase in the chicken: molecular cloning, characterization, and tissue distribution (2014), Comp. Biochem. Physiol. B, 167, 65-73.
[Slade 2015] Slade, D.J.; Fang, P.; Dreyton, C.J.; Zhang, Y.; Fuhrmann, J.; Rempel, D.; Bax, B.D.; Coonrod, S.A.; Lewis, H.D.; Guo, M.; Gross, M.L.; Thompson, P.R. Protein arginine deiminase 2 binds calcium in an ordered fashion implications for inhibitor design (2015), ACS Chem. Biol., 10, 1043-1053 .
[Montgomery 2016] Montgomery, A.B.; Kopec, J.; Shrestha, L.; Thezenas, M.L.; Burgess-Brown, N.A.; Fischer, R.; Yue, W.W.; Venables, P.J. Crystal structure of Porphyromonas gingivalis peptidylarginine deiminase implications for autoimmunity in rheumatoid arthritis (2016), Ann. Rheum. Dis., 75, 1255-1261 .
[El-Sayed 2019] El-Sayed, A.S.A.; Shindia, A.A.; AbouZaid, A.A.; Yassin, A.M.; Ali, G.S.; Sitohy, M.Z. Biochemical characterization of peptidylarginine deiminase-like orthologs from thermotolerant Emericella dentata and Aspergillus nidulans (2019), Enzyme Microb. Technol., 124, 41-53 .
[Bereta 2019] Bereta, G.; Goulas, T.; Madej, M.; Bielecka, E.; Sola, M.; Potempa, J.; Xavier Gomis-Rueth, F. Structure, function, and inhibition of a genomic/clinical variant of Porphyromonas gingivalis peptidylarginine deiminase (2019), Protein Sci., 28, 478-486 .
[Lee 2017] Lee, C.; Lin, C.; Liu, Y.; Liu, G.; Liu, J.; Hung, H. Molecular interplay between the dimer interface and the substrate-binding site of human peptidylarginine deiminase 4 (2017), Sci. Rep., 7, 42662 .
[Tsuji-Hosokawa 2018] Tsuji-Hosokawa, A.; Kashimada, K.; Kato, T.; Ogawa, Y.; Nomura, R.; Takasawa, K.; Lavery, R.; Coschiera, A.; Schlessinger, D.; Harley, V.R.; Takada, S.; Morio, T. Peptidyl arginine deiminase 2 (Padi2) is expressed in Sertoli cells in a specific manner and regulated by SOX9 during testicular development (2018), Sci. Rep., 8, 13263 .